Hyperactivation of the ATR/CHK1/WEE1 pathway leads to acquired resistance to PARP inhibitors
Biomarker-Guided Development of DNA Repair Inhibitors. James M. Cleary, et al. Mol Cell. ;78(6):1070-1085. PMC7316088, F3

PARP inhibitors, through inhibition of single-strand DNA repair and PARP inhibitor trapping, causes stalled replication forks and ultimately cell death in HR-deficient cancers. Cancer cells can develop resistance to PARP inhibitors by hyperactivation of the compensatory ATR/CHK1/WEE1 pathway, leading to stabilization of replication forks.

Text mining of the figure suggests these Homo sapiens genes: CDK1, WEE1, CLSPN, ATR, ATRIP
Text mining of the figure suggests these Mus musculus genes: Cdk1, Wee1, Clspn, Atr, Atrip
